RHEA:29795: ABC-type Zn(2+) transporter

Enzyme classification: EC 7.2.2.20, ABC-type Zn(2+) transporter
Equation: Zn(2+)(out) + ATP(in) + H2O(in) = Zn(2+)(in) + ADP(in) + phosphate(in) + H(+)(in)
Left side:
- Zn(2+) [zinc(2+)] (outside): CHEBI:29105; formula Zn, charge 2; SMILES [Zn+2]
- ATP [ATP(4−)] (inside): CHEBI:30616; formula C10H12N5O13P3, charge -4; SMILES Nc1ncnc2c1ncn2[C@@H]1O[C@H](COP(=O)([O-])OP(=O)([O-])OP(=O)([O-])[O-])[C@@H](O)[C@H]1O
- H2O [water] (inside): CHEBI:15377; formula H2O, charge 0; SMILES O
Right side:
- Zn(2+) [zinc(2+)] (inside): CHEBI:29105; formula Zn, charge 2; SMILES [Zn+2]
- ADP [ADP(3−)] (inside): CHEBI:456216; formula C10H12N5O10P2, charge -3; SMILES Nc1ncnc2c1ncn2[C@@H]1O[C@H](COP(=O)([O-])OP(=O)([O-])[O-])[C@@H](O)[C@H]1O
- phosphate [hydrogenphosphate] (inside): CHEBI:43474; formula HO4P, charge -2; SMILES O=P([O-])([O-])O
- H(+) [hydron] (inside): CHEBI:15378; formula H, charge 1; SMILES [H+]
Reaction SMILES (left to right): [Zn+2].NC1=NC=NC2=C1N=CN2[C@@H]1O[C@H](COP(=O)([O-])OP(=O)([O-])OP(=O)([O-])[O-])[C@@H](O)[C@H]1O.[H]O[H]>>[Zn+2].NC1=NC=NC2=C1N=CN2[C@@H]1O[C@H](COP(=O)([O-])OP(=O)([O-])[O-])[C@@H](O)[C@H]1O.O=P([O-])([O-])O.[H+]
Status: approved, transport across a membrane, chemically balanced.
Gene Ontology function: GO:0015633 ABC-type zinc transporter activity
Cross-references: Reactome R-HSA-9928035.1; EcoCyc ABC-63-RXN; MetaCyc ABC-63-RXN

Enzymes curated in Swiss-Prot (94 proteins, 91 organisms):
- Bacillus subtilis (strain 168): zosA, Zinc-transporting ATPase (O31688; physiological direction left-to-right; experimental; PMID:12180919); znuC, High-affinity zinc uptake system ATP-binding protein ZnuC (O34946)
- Escherichia coli (strain K12): znuC, Zinc import ATP-binding protein ZnuC (P0A9X1; experimental; PMID:9680209)
- Acinetobacter baylyi (strain ATCC 33305 / BD413 / ADP1): znuC, Zinc import ATP-binding protein ZnuC (Q6FFL0; by sequence model)
- Aeromonas hydrophila subsp. hydrophila (strain ATCC 7966 / DSM 30187 / BCRC 13018 / CCUG 14551 / JCM 1027 / KCTC 2358 / NCIMB 9240 / NCTC 8049): znuC, Zinc import ATP-binding protein ZnuC (A0KPH6; by sequence model)
- Agrobacterium fabrum (strain C58 / ATCC 33970) (Agrobacterium tumefaciens (strain C58)): znuC, Zinc import ATP-binding protein ZnuC (Q8UF79; by sequence model)
- Alcanivorax borkumensis (strain ATCC 700651 / DSM 11573 / NCIMB 13689 / SK2): znuC, Zinc import ATP-binding protein ZnuC (Q0VTB6; by sequence model)
- Aliivibrio fischeri (strain ATCC 700601 / ES114) (Vibrio fischeri): znuC2, Zinc import ATP-binding protein ZnuC 2 (Q5E284; by sequence model); znuC1, Zinc import ATP-binding protein ZnuC 1 (Q5E6M2; by sequence model)
- Alkalilimnicola ehrlichii (strain ATCC BAA-1101 / DSM 17681 / MLHE-1): znuC, Zinc import ATP-binding protein ZnuC (Q0A9E2; by sequence model)
- Anaplasma marginale (strain St. Maries): znuC, Zinc import ATP-binding protein ZnuC (Q5PB72; by sequence model)
- Anaplasma phagocytophilum (strain HZ): znuC, Zinc import ATP-binding protein ZnuC (Q2GJA5; by sequence model)
- Brucella abortus (strain 2308): znuC, Zinc import ATP-binding protein ZnuC (Q2YJH4; by sequence model)
- Brucella abortus biovar 1 (strain 9-941): znuC, Zinc import ATP-binding protein ZnuC (Q576K0; by sequence model)
- Brucella melitensis biotype 1 (strain ATCC 23456 / CCUG 17765 / NCTC 10094 / 16M): znuC, Zinc import ATP-binding protein ZnuC (Q8YDJ8; by sequence model)
- Brucella suis biovar 1 (strain 1330): znuC, Zinc import ATP-binding protein ZnuC (Q8FUU5; by sequence model)
- Buchnera aphidicola subsp. Acyrthosiphon pisum (strain APS) (Acyrthosiphon pisum symbiotic bacterium): znuC, Zinc import ATP-binding protein ZnuC (P57403; by sequence model)
- Buchnera aphidicola subsp. Baizongia pistaciae (strain Bp): znuC, Zinc import ATP-binding protein ZnuC (Q89AJ0; by sequence model)
- Buchnera aphidicola subsp. Schizaphis graminum (strain Sg): znuC, Zinc import ATP-binding protein ZnuC (Q8K9M6; by sequence model)
- Cereibacter sphaeroides (strain ATCC 17023 / DSM 158 / JCM 6121 / CCUG 31486 / LMG 2827 / NBRC 12203 / NCIMB 8253 / ATH 2.4.1.) (Rhodobacter sphaeroides): znuC, Zinc import ATP-binding protein ZnuC (Q3IWB5; by sequence model)
- Chelativorans sp. (strain BNC1): znuC, Zinc import ATP-binding protein ZnuC (Q11B53; by sequence model)
- Chromohalobacter israelensis (strain ATCC BAA-138 / DSM 3043 / CIP 106854 / NCIMB 13768 / 1H11) (Chromohalobacter salexigens): znuC, Zinc import ATP-binding protein ZnuC (Q1R155; by sequence model)
- Ehrlichia canis (strain Jake): znuC, Zinc import ATP-binding protein ZnuC (Q3YSK9; by sequence model)
- Ehrlichia chaffeensis (strain ATCC CRL-10679 / Arkansas): znuC, Zinc import ATP-binding protein ZnuC (Q2GFZ6; by sequence model)
- Ehrlichia ruminantium (strain Gardel): znuC, Zinc import ATP-binding protein ZnuC (Q5FHB0; by sequence model)
- Ehrlichia ruminantium (strain Welgevonden): znuC, Zinc import ATP-binding protein ZnuC (Q5HBR8; by sequence model)
- Escherichia coli (strain UTI89 / UPEC): znuC, Zinc import ATP-binding protein ZnuC (Q1RAS6; by sequence model)
- Escherichia coli O157:H7: znuC, Zinc import ATP-binding protein ZnuC (P0A9X3; by sequence model)
- Escherichia coli O1:K1 / APEC: znuC, Zinc import ATP-binding protein ZnuC (A1AC19; by sequence model)
- Escherichia coli O6:H1 (strain CFT073 / ATCC 700928 / UPEC): znuC, Zinc import ATP-binding protein ZnuC (P0A9X2; by sequence model)
- Escherichia coli O6:K15:H31 (strain 536 / UPEC): znuC, Zinc import ATP-binding protein ZnuC (Q0TGX4; by sequence model)
- Haemophilus ducreyi (strain 35000HP / ATCC 700724): znuC, Zinc import ATP-binding protein ZnuC (Q7VLS9; by sequence model)
- Haemophilus influenzae (strain 86-028NP): znuC, Zinc import ATP-binding protein ZnuC (Q4QND5; by sequence model)
- Haemophilus influenzae (strain ATCC 51907 / DSM 11121 / KW20 / Rd): znuC, Zinc import ATP-binding protein ZnuC (P44692; by sequence model)
- Hahella chejuensis (strain KCTC 2396): znuC2, Zinc import ATP-binding protein ZnuC 2 (Q2SI12; by sequence model); znuC1, Zinc import ATP-binding protein ZnuC 1 (Q2SPI3; by sequence model)
- Halorhodospira halophila (strain DSM 244 / SL1) (Ectothiorhodospira halophila (strain DSM 244 / SL1)): znuC, Zinc import ATP-binding protein ZnuC (A1WXT0; by sequence model)
- Histophilus somni (strain 129Pt) (Haemophilus somnus): znuC, Zinc import ATP-binding protein ZnuC (Q0I4A9; by sequence model)
- Hydrogenovibrio crunogenus (strain DSM 25203 / XCL-2) (Thiomicrospira crunogena): znuC, Zinc import ATP-binding protein ZnuC (Q31I51; by sequence model)
- Jannaschia sp. (strain CCS1): znuC, Zinc import ATP-binding protein ZnuC (Q28VN1; by sequence model)
- Magnetococcus marinus (strain ATCC BAA-1437 / JCM 17883 / MC-1): znuC, Zinc import ATP-binding protein ZnuC (A0LCH8; by sequence model)
- Mannheimia succiniciproducens (strain KCTC 0769BP / MBEL55E): znuC, Zinc import ATP-binding protein ZnuC (Q65UG3; by sequence model)
- Marinobacter nauticus (strain ATCC 700491 / DSM 11845 / VT8) (Marinobacter aquaeolei): znuC, Zinc import ATP-binding protein ZnuC (A1U776; by sequence model)
- Paracoccus denitrificans (strain Pd 1222): znuC, Zinc import ATP-binding protein ZnuC (A1B9K8; by sequence model)
- Paramagnetospirillum magneticum (strain ATCC 700264 / AMB-1) (Magnetospirillum magneticum): znuC, Zinc import ATP-binding protein ZnuC (Q2W4W1; by sequence model)
- Pasteurella multocida (strain Pm70): znuC, Zinc import ATP-binding protein ZnuC (Q9CP24; by sequence model)
- Pectobacterium atrosepticum (strain SCRI 1043 / ATCC BAA-672) (Erwinia carotovora subsp. atroseptica): znuC, Zinc import ATP-binding protein ZnuC (Q6D4A8; by sequence model)
- Photobacterium profundum (strain SS9): znuC, Zinc import ATP-binding protein ZnuC (Q6LTB1; by sequence model)
- Photorhabdus laumondii subsp. laumondii (strain DSM 15139 / CIP 105565 / TT01) (Photorhabdus luminescens subsp. laumondii): znuC, Zinc import ATP-binding protein ZnuC (Q7N545; by sequence model)
- Pseudomonas aeruginosa (strain ATCC 15692 / DSM 22644 / CIP 104116 / JCM 14847 / LMG 12228 / 1C / PRS 101 / PAO1): znuC, Zinc import ATP-binding protein ZnuC (Q9HT73; by sequence model)
- Pseudomonas aeruginosa (strain UCBPP-PA14): znuC, Zinc import ATP-binding protein ZnuC (Q02DK9; by sequence model)
- Pseudomonas entomophila (strain DSM 28517 / CCUG 61470 / CECT 7985 / L48): znuC, Zinc import ATP-binding protein ZnuC (Q1IGY7; by sequence model)
- Pseudomonas fluorescens (strain ATCC BAA-477 / NRRL B-23932 / Pf-5): znuC, Zinc import ATP-binding protein ZnuC (Q4KKK4; by sequence model)
- Pseudomonas fluorescens (strain Pf0-1): znuC, Zinc import ATP-binding protein ZnuC (Q3KKA1; by sequence model)
- Pseudomonas putida (strain ATCC 47054 / DSM 6125 / CFBP 8728 / NCIMB 11950 / KT2440): znuC, Zinc import ATP-binding protein ZnuC (Q88RL1; by sequence model)
- Pseudomonas savastanoi pv. phaseolicola (strain 1448A / Race 6) (Pseudomonas syringae pv. phaseolicola (strain 1448A / Race 6)): znuC, Zinc import ATP-binding protein ZnuC (Q48PV0; by sequence model)
- Pseudomonas syringae pv. syringae (strain B728a): znuC, Zinc import ATP-binding protein ZnuC (Q4ZZS2; by sequence model)
- Pseudomonas syringae pv. tomato (strain ATCC BAA-871 / DC3000): znuC, Zinc import ATP-binding protein ZnuC (Q87UN0; by sequence model)
- Psychrobacter arcticus (strain DSM 17307 / VKM B-2377 / 273-4): znuC, Zinc import ATP-binding protein ZnuC (Q4FQ27; by sequence model)
- Psychrobacter cryohalolentis (strain ATCC BAA-1226 / DSM 17306 / VKM B-2378 / K5): znuC, Zinc import ATP-binding protein ZnuC (Q1Q889; by sequence model)
- Rhizobium etli (strain ATCC 51251 / DSM 11541 / JCM 21823 / NBRC 15573 / CFN 42): znuC, Zinc import ATP-binding protein ZnuC (Q2K6Q4; by sequence model)
- Rhizobium johnstonii (strain DSM 114642 / LMG 32736 / 3841) (Rhizobium leguminosarum bv. viciae): znuC, Zinc import ATP-binding protein ZnuC (Q1MEG2; by sequence model)
- Rhizobium meliloti (strain 1021) (Ensifer meliloti) (Sinorhizobium meliloti): znuC, Zinc import ATP-binding protein ZnuC (Q92P76; by sequence model)
- Rickettsia bellii (strain RML369-C): znuC, Zinc import ATP-binding protein ZnuC (Q1RGL1; by sequence model)
- Rickettsia conorii (strain ATCC VR-613 / Malish 7): znuC, Zinc import ATP-binding protein ZnuC (Q92G36; by sequence model)
- Rickettsia felis (strain ATCC VR-1525 / URRWXCal2) (Rickettsia azadi): znuC, Zinc import ATP-binding protein ZnuC (Q4UJW5; by sequence model)
- Rickettsia prowazekii (strain Madrid E): znuC, Zinc import ATP-binding protein ZnuC (Q9ZCC4; by sequence model)
- Rickettsia typhi (strain ATCC VR-144 / Wilmington): znuC, Zinc import ATP-binding protein ZnuC (Q68Y13; by sequence model)
- Roseobacter denitrificans (strain ATCC 33942 / OCh 114) (Erythrobacter sp. (strain OCh 114)) (Roseobacter denitrificans): znuC, Zinc import ATP-binding protein ZnuC (Q160Y9; by sequence model)
- Ruegeria pomeroyi (strain ATCC 700808 / DSM 15171 / DSS-3) (Silicibacter pomeroyi): znuC, Zinc import ATP-binding protein ZnuC (Q5LUR8; by sequence model)
- Ruegeria sp. (strain TM1040) (Silicibacter sp.): znuC, Zinc import ATP-binding protein ZnuC (Q1GL85; by sequence model)
- Saccharophagus degradans (strain 2-40 / ATCC 43961 / DSM 17024): znuC, Zinc import ATP-binding protein ZnuC (Q21PQ7; by sequence model)
- Salmonella choleraesuis (strain SC-B67): znuC, Zinc import ATP-binding protein ZnuC (Q57NA5; by sequence model)
- Salmonella paratyphi A (strain ATCC 9150 / SARB42): znuC, Zinc import ATP-binding protein ZnuC (Q5PIA5; by sequence model)
- Salmonella typhi: znuC, Zinc import ATP-binding protein ZnuC (Q8Z5W6; by sequence model)
- Salmonella typhimurium (strain LT2 / SGSC1412 / ATCC 700720): znuC, Zinc import ATP-binding protein ZnuC (Q8ZNV7; by sequence model)
- Shigella boydii serotype 4 (strain Sb227): znuC, Zinc import ATP-binding protein ZnuC (Q322E8; by sequence model)
- Shigella dysenteriae serotype 1 (strain Sd197): znuC, Zinc import ATP-binding protein ZnuC (Q32HA3; by sequence model)
- Shigella flexneri: znuC, Zinc import ATP-binding protein ZnuC (Q83KR7; by sequence model)
- Shigella flexneri serotype 5b (strain 8401): znuC, Zinc import ATP-binding protein ZnuC (Q0T3U8; by sequence model)
- Shigella sonnei (strain Ss046): znuC, Zinc import ATP-binding protein ZnuC (Q3Z2L6; by sequence model)
- Sodalis glossinidius (strain morsitans): znuC, Zinc import ATP-binding protein ZnuC (Q2NTI7; by sequence model)
- Vibrio cholerae serotype O1 (strain ATCC 39315 / El Tor Inaba N16961): znuC, Zinc import ATP-binding protein ZnuC (Q9KQB8; by sequence model)
- Vibrio parahaemolyticus serotype O3:K6 (strain RIMD 2210633): znuC, Zinc import ATP-binding protein ZnuC (Q87RE5; by sequence model)
- Vibrio vulnificus (strain CMCP6): znuC, Zinc import ATP-binding protein ZnuC (Q8DFQ4; by sequence model)
- Vibrio vulnificus (strain YJ016): znuC, Zinc import ATP-binding protein ZnuC (Q7MMN0; by sequence model)
- Wigglesworthia glossinidia brevipalpis: znuC, Zinc import ATP-binding protein ZnuC (Q8D385; by sequence model)
- Wolbachia pipientis wMel: znuC, Zinc import ATP-binding protein ZnuC (Q73GK9; by sequence model)
- Wolbachia sp. subsp. Brugia malayi (strain TRS): znuC, Zinc import ATP-binding protein ZnuC (Q5GRS1; by sequence model)
- Yersinia enterocolitica serotype O:8 / biotype 1B (strain NCTC 13174 / 8081): znuC, Zinc import ATP-binding protein ZnuC (A1JRI2; by sequence model)
- Yersinia pestis: znuC, Zinc import ATP-binding protein ZnuC (Q7CIC2; by sequence model)
- Yersinia pestis bv. Antiqua (strain Antiqua): znuC, Zinc import ATP-binding protein ZnuC (Q1C812; by sequence model)
- Yersinia pestis bv. Antiqua (strain Nepal516): znuC, Zinc import ATP-binding protein ZnuC (Q1CJG3; by sequence model)
- Yersinia pseudotuberculosis serotype I (strain IP32953): znuC, Zinc import ATP-binding protein ZnuC (Q66AT7; by sequence model)

Literature: PMID:9680209
